Enzyme: Transferred to 1.14.14.112
EC 1.14.13.145
Class: Oxidoreductases > Acting on paired donors, with incorporation or reduction of molecular oxygen > With NADH or NADPH as one donor, and incorporation of one atom of oxygen into the other donor

Reactions in KEGG:
  ent-Cassa-12,15-diene + Oxygen + [Reduced NADPH---hemoprotein reductase] <=> ent-11beta-Hydroxycassa-12,15-diene + [Oxidized NADPH---hemoprotein reductase] + H2O (R09866)

Comment:
  Transferred entry: ent-cassa-12,15-diene 11-hydroxylase. Now EC 1.14.14.112, ent-cassa-12,15-diene 11-hydroxylase.

History:
  EC 1.14.13.145 created 2012, deleted 2018
